NtrC regulon
Jannaschia sp. CCS1, RegPrecise 3

Biological process: Nitrogen assimilation
Effector: Phosphorylated NtrB, signal histidine kinase
Regulator family: Fis
Regulator locus tag: Jann_2238
Regulog: NtrC - Rhodobacterales
Regulator type: Transcription factor
Regulation mode: activator (repressor)
Size: 33 genes in 9 operons
Method: comparative genomics reconstruction; positions are relative to the first gene's start codon

Regulated operons:
Operon nrtB-nrtC-nasD-nasE-nasA-COG0547-cysG
  Site: CGCCCAAAAAATAGGCG at -138 (score 4.7)
  nrtB (Jann_3041): Nitrate ABC transporter, permease component
  nrtC (Jann_3042): Nitrate ABC transporter, ATP-binding component
  nasD (Jann_3043): Nitrite reductase, large subunit (EC 1.7.1.4)
  nasE (Jann_3044): Nitrite reductase, small subunit (EC 1.7.1.4)
  nasA (Jann_3045): Assimilatory nitrate reductase large subunit (EC:1.7.99.4)
  COG0547 (Jann_3046): Glycosyl transferase, family 3
  cysG (Jann_3047): Uroporphyrinogen-III methyltransferase (EC 2.1.1.107)
Operon nrtA
  Site: TGCCCAAAATTCGGGCG at -269 (score 4.7)
  nrtA (Jann_3040): Nitrate ABC transporter, substrate-binding component
Operon gdhA
  Site: TGCCTGATATTTGCGCA at -141 (score 4.4)
  gdhA (Jann_3440): NADP-specific glutamate dehydrogenase (EC 1.4.1.4)
Operon glnK-amtB
  Site: CGCACAAAAAACAGGCA at -183 (score 4.4)
  glnK (Jann_4056): Nitrogen regulatory protein P-II
  amtB (Jann_4057): Ammonium transporter
Operon amtB2
  Site: CGCCCGAATAATAGGCG at -122 (score 4.3)
  amtB2 (Jann_2232): Ammonium transporter
Operon glnB-glnA
  Site: TGATCATTTTTTAGGCG at -150 (score 4.4)
  glnB (Jann_1516): Nitrogen regulatory protein P-II
  glnA (Jann_1515): Glutamine synthetase type I (EC 6.3.1.2)
Operon ureD-ureA-ureB-Jann_1748-Jann_1749-PF02627-Jann_1751-ureC-Jann_1753-ureE-ureF-ureG
  Site: TGCCTGCGAATTAGGCA at -139 (score 4.2)
  ureD (Jann_1744): Urease accessory protein, UreD
  ureA (Jann_1745): Urease, gamma subunit (EC 3.5.1.5)
  ureB (Jann_1747): Urease, beta subunit (EC 3.5.1.5)
  Jann_1748: protein of unknown function DUF1311
  Jann_1749: Twin-arginine translocation pathway signal
  PF02627 (Jann_1750): Putative alkylhydroperoxidase
  Jann_1751: Hypothetical protein
  ureC (Jann_1752): Urease, alpha subunit (EC 3.5.1.5)
  Jann_1753: Conserved hypothetical protein
  ureE (Jann_1754): Urease accessory protein, UreE
  ureF (Jann_1755): Urease accessory protein, UreF
  ureG (Jann_1756): Urease accessory protein, UreG
Operon nifR3-ntrB-ntrC-ntrY-ntrX
  Site: TGCTTAATTATTGTGCA at -54 (score 5.1)
  nifR3 (Jann_2236): Predicted oxidoreductase, FAD binding
  ntrB (Jann_2237): Nitrogen regulation protein NR(II) (EC 2.7.3.-)
  ntrC (Jann_2238): Nitrogen regulation protein NR(I), Fis family
  ntrY (Jann_2239): Nitrogen regulation protein NtrY, sensor kinase (EC 2.7.3.-)
  ntrX (Jann_2240): Nitrogen assimilation transcriptional regulator NtrX, Fis family
Operon nasT-nrtA2
  Site: TGCACAATACTTAATCA at -56 (score 4.6)
  nasT (Jann_3038): Nitrogen assimilation attenuator protein NasT
  nrtA2 (Jann_3039): Nitrate ABC transporter, substrate-binding component
